Organism: Gillisella ampelina (strain ATCC BAA-846 / DSM 112012 / S4) (Agrobacterium vitis)

Sub-pathway: pyridoxine 5'-phosphate from D-erythrose 4-phosphate
Step 5 of 5: Pyridoxine 5'-phosphate synthase, gene pdxJ (Avi_2794), UniProt B9JXN7, EC 2.6.99.2
  3-amino-2-oxopropyl phosphate + 1-deoxy-D-xylulose 5-phosphate = pyridoxine 5'-phosphate + phosphate + 2 H2O + H(+) [RHEA:15265]
  Location: Cytoplasm
  Evidence for the pathway: by sequence model

Pathway: pyridoxine 5'-phosphate biosynthesis (cofactor biosynthesis) in Gillisella ampelina (strain ATCC BAA-846 / DSM 112012 / S4) (Agrobacterium vitis).
